CD3G: innate immunity interactions
Curated in InnateDB. Organism: Homo sapiens.

CD3E directly interacts with with CD3G (direct interaction). anti bait coimmunoprecipitation, PMID 17023417
SP1 physically associates with CD3G promoter (physical association). chromatin immunoprecipitation assay, T cell, T-lymphoma cell line, PMID 17822534
SP2 physically associates with CD3G promoter (physical association). chromatin immunoprecipitation assay, T cell, T-lymphoma cell line, PMID 17822534
SP3 physically associates with CD3G promoter (physical association). chromatin immunoprecipitation assay, T cell, T-lymphoma cell line, PMID 17822534
TBP physically associates with CD3G promoter (physical association). chromatin immunoprecipitation assay, T cell, T-lymphoma cell line, PMID 17822534